Working model of Anthocyanin and Proanthocyanidin synthesis pathway adapted from []
Tc-MYBPA an Arabidopsis TT2-like transcription factor and functions in the regulation of proanthocyanidin synthesis in Theobroma cacao. Yi Liu, et al. BMC Plant Biol. 2015;15:160. PMC4481123, F1

Working model of Anthocyanin and Proanthocyanidin synthesis pathway adapted from []. Enzymes are represented in uppercase bold letters; the products in the pathway are given in black boxes. The enzymes involved in the pathway are shown as follows: CHS, chalcone synthase; CHI, chalcone isomerase; F3H, flavanone-3β-hydroxylase; DFR, dihydroflavonol-4-reductase; LDOX, leucoanthocyanidin dioxygenase; FLS, flavonol synthase; LAR, leucoanthocyanidin reductase; ANR, anthocyanidin reductase; and UFGT, UDP-Glc:flavonoid-3-O-glucosyltransferase

Candidate Homo sapiens genes, from OCR of the figure and alias matching: LYST, PTPRF
